Relations of Homo sapiens JAK1 in INOH, through Pathway Commons
These relations were computed from reaction records, so a cited paper may support only one of the underlying steps. Where INOH names a whole class, such as kinases, every member is listed, tested or not.

JAK1 changes the state of AKT1 [PMID 1652056, 7637810, 7982920, 8052307, 8524413, 8617294 and 66 more]; AKT2 [PMID 1652056, 7982920, 8052307, 9029085, 9307042, 9512493 and 27 more]; AKT3 [PMID 1652056, 7982920, 8052307, 9029085, 9307042, 9512493 and 27 more].
JAK1 controls phosphorylation of AKT1 [PMID 8524413, 8617294, 8978681, 9065430, 9108028, 9109420 and 14 more]; AKT2 [PMID 15996891, 16303314]; AKT3 [PMID 15996891, 16303314].